YSR3 (SGD:S000001761)
GO-CAM causal activity model. Organism: Saccharomyces cerevisiae S288C.

Annotated activities:
- YSR3 acts in sphingolipid biosynthetic process [PMID 9353337]
- YSR3 acts in phospholipid dephosphorylation [PMID 10856228]
- YSR3 has sphingosine-1-phosphate phosphatase activity [PMID 10856228]
Other statements:
- YSR3 (located in endoplasmic reticulum) [PMID 10477278]